MNXR153819: 15-methyl-3-oxo-hexa-decanoyl-ACP NADP oxidoreductase

Reaction: 15-methyl-3-hydroxy-hexa-decanoyl-ACP (MNXM1091625) + NADP(+) (MNXM5) = 15-methyl-3-oxo-hexa-decanoyl-ACP (MNXM1091626) + NADPH (MNXM738702)
Not balanced or not checked.
Compounds:
- 15-methyl-3-hydroxy-hexa-decanoyl-ACP (MNXM1091625; biggM:15m3hdACP)
- NADP(+) (MNXM5; chebi:58349), C21H25N7O17P3, charge -3, SMILES NC(=O)C1=CC=C[N+]([C@@H]2O[C@H](COP(=O)([O-])OP(=O)([O-])OC[C@H]3O[C@@H](N4C=NC5=C4N=CN=C5N)[C@H](OP(=O)([O-])[O-])[C@@H]3O)[C@@H](O)[C@H]2O)=C1
- 15-methyl-3-oxo-hexa-decanoyl-ACP (MNXM1091626; biggM:15m3ohdACP)
- NADPH (MNXM738702; chebi:57783), C21H26N7O17P3, charge -4, SMILES NC(=O)C1=CN([C@@H]2O[C@H](COP(=O)([O-])OP(=O)([O-])OC[C@H]3O[C@@H](N4C=NC5=C4N=CN=C5N)[C@H](OP(=O)([O-])[O-])[C@@H]3O)[C@@H](O)[C@H]2O)C=CC1

The same reaction in each source database:
- BiGG 15M3OHAO (15-methyl-3-oxo-hexa-decanoyl-ACP NADP oxidoreductase): Nicotinamide adenine dinucleotide phosphate + 15-methyl-3-hydroxy-hexa-decanoyl-ACP = H+ + Nicotinamide adenine dinucleotide phosphate - reduced + 15-methyl-3-oxo-hexa-decanoyl-ACP
